Organism: Homo sapiens

Steps in order:

1. Activation of WASP and N-WASP by CDC42
CDC42-GTP [plasma membrane] + WASP/N-WASP [cytosol] + PIP2 [plasma membrane] => CDC42:GTP:WASP/N-WASP [plasma membrane]
Wiskott-Aldrich syndrome protein (WASP) and Neural-WASP (N-WASP, WASL) proteins are scaffolds that transduce signals from cell surface receptors to the activation of the ARP2/3 complex and actin polymerization. WASP and N-WASP possess a central GTPase binding domain (GBD) and an NH2-terminal WASP homology domain 1 (WH1) followed by a basic region (B), and a C-terminal VCA region that contains: a V domain (verprolin homology/WASP homology 2), a C domain (connecting), and an A motif (acidic). The VCA region is responsible for binding to and activating the ARP2/3 complex (Bompard & Caron 2004, Callebaut et al 1998). Under resting conditions, WASP and N-WASP are maintained in an autoinhibited state via interaction of the GBD and the VCA domains. This prevents access of the ARP2/3 complex and G-actin to the VCA region. Activated CDC42 binds to the GBD region of WASPs and this interaction releases the VCA region from autoinhibition, enabling binding of the ARP2/3 complex and stimulating actin polymerization (Kim et al 2000, Park & Cox 2009). Phosphoinositides (PtdIns(4,5)P2) interact with the basic (B) region in WASPs and this interaction is important for activation of the WASPs and the ARP2/3 complex (Higgs & Pollard 2000).
Where:
  CDC42-GTP = complex of GTP, CDC42
  WASP/N-WASP = any of WAS, WASL
  PIP2 = 1-phosphatidyl-1D-myo-inositol 4,5-bisphosphate(5-)
  CDC42:GTP:WASP/N-WASP = complex of CDC42-GTP, WASP/N-WASP, PIP2
References, PMID: 19741094, 9883880, 10724160, 15452139, 10219243, 10995437
Follows, from another pathway: An unknown GEF exchanges GTP for GDP on CDC42:GDP
Next: step 2

2. WIP binds WASP,N-WASP, activating them
CDC42:GTP:WASP/N-WASP [plasma membrane] + WIP family proteins [cytosol] + SH3 domain proteins [cytosol] => CDC42:GTP:WASP/N-WASP:WIP:SH3 proteins [plasma membrane]
WASP interacting proteins (WIP) family includes WIPF1 (WIP), WIPF2 (WIRE,WICH) and WIPF3 (CR16, corticosteroids and regional expression-16). WIPs share a specific proline rich sequence that interacts with the WH1 domain of WASP and N-WASP (WASL). WIPs form heterocomplexes with WASPs and may contribute to the WASP protein stability (Aspenstrom 2002, Kato et al. 2002, Ho et al. 2001, Moreau et al. 2000).
SH3 domain containing adaptor proteins like GRB2 (Carlier et al. 2000), NCK (Rohatgi et al. 2001) and WISH (DIP/SPIN90) (Fukuoka et al. 2001) bind to the proline rich domain in WASPs and activate the ARP2/3 complex. By binding simultaneously to N-WASP and the ARP2/3 complex, GRB2 works synergistically with CDC42 in the activation of ARP2/3 complex-mediated actin assembly (Carlier et al. 2000).
Where:
  WIP family proteins = any of WIPF1, WIPF2, WIPF3
  SH3 domain proteins = any of GRB2-1, NCK1, NCKIPSD
  CDC42:GTP:WASP/N-WASP:WIP:SH3 proteins = complex of CDC42-GTP, WASP/N-WASP, PIP2, WIP family proteins, SH3 domain proteins
References, PMID: 11340081, 10878810, 12213210, 11829459, 11553796, 11157975, 10781580
Follows, from another pathway: CDC42:GTP binds PtdIns(4,5)P2:WASP,N-WASP
Next: step 3

3. Src phosphorylate WASP,N-WASP
CDC42:GTP:WASP/N-WASP:WIP:SH3 proteins [plasma membrane] + 2 ATP [cytosol] => CDC42:GTP:p-Y-WASP/p-Y-WASL:WIP:SH3 proteins [plasma membrane] + 2 ADP [cytosol]
Catalysed by: Src-kinases [cytosol], protein tyrosine kinase activity (EC 2.7.10.2)
WASP is phosphorylated on Tyr291 (Cory et al. 2002) and N-WASP (WASL) on Tyr256 (Wu et al. 2004) by Src family of tyrosine kinases and this phosphorylation may release the autoinhibitory intramolecular interactions. The phosphorylation seems to be enhanced by the activation of CDC42. WASP phosphorylation and binding of CDC42 have a synergistic effect on the activation of the ARP2/3 complex (Takenawa & Suetsugu 2007). In N-WASP, the phosphorylation may reduce its nuclear translocation and may sustain it in its functional site in the cytoplasm (Wu et al. 2004).
Where:
  CDC42:GTP:p-Y-WASP/p-Y-WASL:WIP:SH3 proteins = complex of p-Y291-WASP/p-Y256-N-WASP, CDC42-GTP, PIP2, WIP family proteins, SH3 domain proteins
  p-Y291-WASP/p-Y256-N-WASP = any of p-Y256-WASL, p-Y291-WAS
  p-Y256-WASL: with O4'-phospho-L-tyrosine at 256
  p-Y291-WAS: with O4'-phospho-L-tyrosine at 291
  Src-kinases = any of PTK2, BTK
References, PMID: 12235133, 14676198, 17183359
Next: step 6

4. RAC1:GTP and PIP3 bind WAVE Regulatory Complex (WRC)
PIP3 [plasma membrane] + WRC [cytosol] + RAC1:GTP [plasma membrane] + BAIAP2 [cytosol] => WRC:IRSp53/58:RAC1:GTP:PIP3 [plasma membrane]
WASP family verprolin-homologous proteins (WAVEs) function downstream of RAC1 and are involved in activation of the ARP2/3 complex. The resulting actin polymerization mediates the projection of the plasma membrane in lamellipodia and membrane ruffles. WAVEs exist as a pentameric hetero-complex called WAVE Regulatory Complex (WRC). The WRC consists of a WAVE family protein (WASF1, WASF2 or WASF3 - commonly known as WAVE1, WAVE2 or WAVE3), ABI (Abelson-interacting protein), NCKAP1 (NAP1, p125NAP1), CYFIP1 (SRA1) or the closely related CYFIP2 (PIR121), and BRK1 (HSPC300, BRICK). Of the three structurally conserved WAVEs in mammals, the importance of WAVE2 in activation of the ARP2/3 complex and the consequent formation of branched actin filaments is best established. WAVEs in the WRC are intrinsically inactive and are stimulated by RAC1 GTPase and phosphatidylinositols (PIP3). The C-terminal VCA domain of WAVE2 (and likely WAVE1 and WAVE3) which can bind both the ARP2/3 complex and actin monomers (G-actin) is masked in the inactive state. After PIP3 binds to the polybasic region of WAVE2 (and likely WAVE1 and WAVE3) and RAC1:GTP binds to the CYFIP1 (or CYFIP2) subunit of the WRC, allosteric changes most likely occur which allow WAVEs to interact with the ARP2/3 complex. The interactions between WAVEs and RAC1 are indirect. BAIAP2/IRSp53, an insulin receptor substrate, acts as a linker, binding both activated RAC1 and the proline-rich region of WAVE2 (and likely WAVE1 and WAVE3) and forming a trimolecular complex. CYFIP1 (or CYFIP2) in the WAVE regulatory complex binds directly to RAC1:GTP and links it to WAVE2 (and likely WAVE1 and WAVE3) (Derivery et al. 2009, Yamazaki et al. 2006, Takenawa & Suetsugu 2007, Chen et al. 2010, Pollard 2007, Lebensohn & Kirschner 2009).
Where:
  PIP3 = 1-phosphatidyl-1D-myo-inositol 3,4,5-trisphosphate(7-)
  WRC = complex of BRK1, NCKAP1, ABI, CYFIP1,CYFIP2, NCKAP1L, WAVEs
  ABI = any of ABI1, ABI2
  CYFIP1,CYFIP2 = any of CYFIP1, CYFIP2
  WAVEs = any of WASF2, WASF1, WASF3
  RAC1:GTP = complex of GTP, RAC1
  WRC:IRSp53/58:RAC1:GTP:PIP3 = complex of PIP3, WRC, RAC1:GTP, BAIAP2
References, PMID: 19206172, 17164293, 16702231, 19917258, 21107423, 9843499, 17477841, 17183359
Follows, from another pathway: p-VAV1,2,3 exchanges GTP for GDP on RAC1:GDP; DOCK180 exchanges GTP for GDP on RAC1:GDP; DOCK180:ELMO exchanges GTP for GDP, activating RAC1; VEGFA dimer:p-6Y-VEGFR2 dimer:PI3K phosphorylates PIP2 to PIP3; VAV exchanges GTP for GDP on RAC1, activating it; Activation of RAC1 by the PXN:CRK complex
Next: step 5

5. ABL phosphorylates WAVEs
WRC:IRSp53/58:RAC1:GTP:PIP3 [plasma membrane] + 3 ATP [cytosol] => 3 ADP [cytosol] + p-Y-WRC:IRSp53/58:RAC1:GTP:PIP3 [plasma membrane]
Catalysed by: ABL1 [cytosol], protein tyrosine kinase activity (EC 2.7.10.2)
Abelson interactor-1 (ABL) tyrosine kinase phosphorylates the strictly conserved tyrosine 150 in WAVE2 (Y151 in WAVE1 and WAVE3) (Leng et al. 2003, Chen et al. 2010).
Where:
  p-Y-WRC:IRSp53/58:RAC1:GTP:PIP3 = complex of PIP3, p-Y-WRC, RAC1:GTP, BAIAP2
  p-Y-WRC = complex of BRK1, p-Y-WAVE, NCKAP1, ABI, CYFIP1,CYFIP2, NCKAP1L
  p-Y-WAVE = any of p-Y150-WASF2, p-Y151-WASF1, p-Y151-WASF3
  p-Y150-WASF2: with O4'-phospho-L-tyrosine at 150
  p-Y151-WASF1: with O4'-phospho-L-tyrosine at 151
  p-Y151-WASF3: with O4'-phospho-L-tyrosine at 151
References, PMID: 21107423, 15657136
Next: step 6, step 10

6. WASPs or WAVEs activate the ARP2/3 complex
ARP2/3 complex (ATP bound) + G-actin + WAVE2, WASP, N-WASP => WAVE2, WASP, N-WASP:ARP2/3 complex:G-actin
Takes place in: cytosol
Once WASPs (WASP and N-WASP) and WAVEs (WAVE2 and probably WAVE1 and WAVE3) are activated, their VCA region becomes available for binding to the ARP2/3 complex and actin monomer (G-actin). The actin monomer binds to the V domain and ARP2/3 complex binds to the CA domain. The simultaneous binding of G-actin and the ARP2/3 complex to the VCA region contributes to the activation of the ARP2/3-complex-mediated actin polymerization. The VCA module acts as a platform on which an actin monomer binds to the ARP2/3 complex to trigger actin polymerization (Takenawa & Suetsugu 2007).
Where:
  ARP2/3 complex (ATP bound) = complex of ARPC3, ARPC1A, ARPC2, ARP2:ATP, ARPC5, ARP3:ATP, ARPC1B, ARPC4
  ARP2:ATP = complex of ACTR2, ATP
  ARP3:ATP = complex of ACTR3, ATP
  G-actin = complex of actin, ATP
  actin = any of ACTB, ACTG1
  WAVE2, WASP, N-WASP = any of CDC42:GTP:p-Y-WASP/p-Y-WASL:WIP:SH3 proteins, p-Y,S,T-WRC:IRSp53/58:RAC1:GTP:PIP3, p-Y-WRC:IRSp53/58:RAC1:GTP:PIP3
  p-Y,S,T-WRC:IRSp53/58:RAC1:GTP:PIP3 = complex of PIP3, RAC1:GTP, BAIAP2, p-Y,S,T-WRC
  p-Y,S,T-WRC = complex of BRK1, p-ABI, p-Y,S,T-WAVE, NCKAP1, CYFIP1,CYFIP2, NCKAP1L
  p-ABI = any of p-5S-ABI1, p-ABI2
  p-5S-ABI1: with O-phospho-L-serine at 183, O-phospho-L-serine at 216, O-phospho-L-serine at 225, O-phospho-L-serine at 392, O-phospho-L-serine at 410
  p-ABI2: with O-phospho-L-serine at 183, O-phospho-L-serine at 216, O-phospho-L-serine at 227, O-phospho-L-serine at 416
  p-Y,S,T-WAVE = any of p-Y150,S343,T346-WASF2, p-Y151,S,T-WASF1, p-Y151,S,T-WASF3
  p-Y150,S343,T346-WASF2: with O-phospho-L-serine at 343, O-phospho-L-threonine at 346, O4'-phospho-L-tyrosine at 150
  p-Y151,S,T-WASF1: with O4'-phospho-L-tyrosine at 151, O-phospho-L-serine, O-phospho-L-threonine
  p-Y151,S,T-WASF3: with O4'-phospho-L-tyrosine at 151, O-phospho-L-serine, O-phospho-L-threonine
  WAVE2, WASP, N-WASP:ARP2/3 complex:G-actin = complex of ARP2/3 complex (ATP bound), G-actin, WAVE2, WASP, N-WASP
References, PMID: 11747816, 17183359, 11329366
Follows, from another pathway: NCK recruits WASP
Next: step 7

7. (WASPs, WAVE):G-actin:ARP2/3 binds F-actin
F-actin + WAVE2, WASP, N-WASP:ARP2/3 complex:G-actin => Mother filament:branching complex
Takes place in: cytosol
Once activated, the ARP2/3 complex nucleates new actin filaments that extend from the sides of pre-existing mother actin filaments at a 70-degree angle to form Y-branched networks (Firat-Karalar & Welch 2010). These branched actin filaments push the cell membrane forward to form a pseudopod. The ARP2/3 complex is composed of two Arps (actin-related proteins), ARP2 and ARP3, and five unique proteins ARPC1, ARPC2, ARPC3, ARPC4 and ARPC5 (Gournier et al. 2001). Both ARP2 and ARP3 subunits bind ATP. There are two proposed models to explain the process of actin nucleation by ARP2/3 complex: the barbed-end branching model and the dendritic nucleation/side branching model (Le Clainche & Carlier 2008).
In barbed-end branching model, the branching/ternary complex (G-actin-WASP/WAVE-Arp2/3 complex) binds to the barbed end of the mother filament. G-actin bound to VCA domain or one of the Arp subunits incorporates into the mother filament at the barbed end, thus positioning ARP2/3 complex to initiate the daughter branch on the side of the mother filament. ARP2/3 nucleates the formation of new actin filament branches, which elongate at the barbed ends (Le Clainche & Carlier 2008, Pantaloni et al 2000, Le Clainche et al. 2003, Egile et al. 2005). In side branching model, the branching complex binds to the side of the mother actin filament mimicking an actin nucleus and initiates a lateral branch (Le Clainche & Carlier 2008, Amann & Pollard 2001).
Where:
  Mother filament:branching complex = complex of F-actin, WAVE2, WASP, N-WASP:ARP2/3 complex:G-actin
References, PMID: 15040784, 16262445, 21093244, 10878802, 10801131, 12743368, 11231582, 9600938, 11741539, 17477841, 18391171
Next: step 8

8. Detachment of WASP/WAVE
Mother filament:branching complex => Mother filament:ARP2/3:actin:ADP + WAVE2, WASP, N-WASP
Takes place in: cytosol
After incorporation at the branch, the actin bound to VCA domain of WASP/WAVE undergoes ATP hydrolysis and this destabilizes its interaction with WASP/WAVE. This dissociates the branched junction from the membrane-bound WASP/WAVE (Kovar 2006).
Where:
  Mother filament:ARP2/3:actin:ADP = complex of F-actin, ARP2/3 complex (ATP bound), Actin:ADP
  Actin:ADP = complex of ADP, actin
References, PMID: 16880808, 12743368
Next: step 9

9. Branching and elongation of mother and daughter filaments
Mother filament:ARP2/3:actin:ADP + 3 G-actin => Mother filament:branching complex:daughter filament
Takes place in: cytosol
ATP bound G-actin monomers are added to the fast growing barbed ends of both mother and daughter filaments. The polymerization of these filaments drives membrane protrusion. In the process of phagocytosis, pseudopodia extend around the antibody-bound particle to form the phagocytic cup. This elongation continues until the filament reaches steady state equilibrium with free G-actin monomers (Millard et al. 2004, Le Clainche et al. 2008).
Where:
  Mother filament:branching complex:daughter filament = complex of 2 F-actin, ARP2/3 complex (ATP bound)
References, PMID: 15040784, 18391171
Leads on, in another pathway, to: Extension of pseudopodia by myosin-X in a PI3K dependent manner

10. p-ERK phosphorylates WAVEs and ABI
p-Y-WRC:IRSp53/58:RAC1:GTP:PIP3 [plasma membrane] + 8 ATP [cytosol] => 8 ADP [cytosol] + p-Y,S,T-WRC:IRSp53/58:RAC1:GTP:PIP3 [cytosol]
Catalysed by: p-ERK dimer [cytosol], protein serine/threonine kinase activity (EC 2.7.11.-)
The ARP2/3 complex shows higher affinity for the phosphorylated VCA domain of WAVE2 than for the unphosphorylated VCA domain. WAVE proteins can be phosphorylated by various kinases. Active ERK (Mitogen activated protein kinase 3) phosphorylates the WAVE regulatory complex (WRC) on multiple serine/threonine sites within the proline-rich domains (PRDs) of WAVE2 and ABI1. Phosphorylation of the PRDs would disrupt their interaction with SH3 and PLP binding domains, potentially altering WRC activation. ERK phosphorylates both S343 and T346 in WAVE2 and S183, S216, S225, S392, and S410 in ABI1. Cumulatively, the phosphorylation of both WAVE2 and ABI in the WAVE regulatory complex (WRC) contributes to the RAC-induced WRC conformational change that exposes the VCA domain, leading to binding and activation of ARP2/3 (Mendoza et al. 2011, Nakanishi et al. 2007). ERK phosphorylation sites in WAVE2 are not strictly conserved in WAVE1 and WAVE3 but, based on the amino acid sequence, other potential ERK phosphorylation sites exist.
Where:
  p-ERK dimer = any of phospho-ERK-1 dimer, p-T185,Y187 MAPK1 dimer
  phospho-ERK-1 dimer = complex of 2 p-T202,Y204-MAPK3
  p-T202,Y204-MAPK3: with O-phospho-L-threonine at 202, O4'-phospho-L-tyrosine at 204
  p-T185,Y187 MAPK1 dimer = complex of 2 p-T185,Y187-MAPK1
  p-T185,Y187-MAPK1: with O-phospho-L-threonine at 185, O4'-phospho-L-tyrosine at 187
References, PMID: 21419341, 17202194, 21107423, 15657136

Members (36): ABI1, ABI2, ABL1, ACTB, ACTG1, ACTR2, ACTR3, ARPC1A, ARPC1B, ARPC2, ARPC3, ARPC4, ARPC5, BAIAP2, BRK1, BTK, CDC42, CYFIP1, CYFIP2, GRB2, MAPK1, MAPK3, NCK1, NCKAP1, NCKAP1L, NCKIPSD, PTK2, RAC1, WAS, WASF1, WASF2, WASF3, WASL, WIPF1, WIPF2, WIPF3

Name of the pathway: RHO GTPases Activate WASPs and WAVEs
Reactome R-HSA-5663213

Parent pathway: RHO GTPase Effectors

WASP and WAVE proteins belong to the Wiskott-Aldrich Syndrome protein family, with recessive mutations in the founding member WASP being responsible for the X-linked recessive immunodeficieny known as the Wiskott-Aldrich Syndrome. WASP proteins include WASP and WASL (N-WASP). WAVE proteins include WASF1 (WAVE1), WASF2 (WAVE2) and WASF3 (WAVE3). WASPs and WAVEs contain a VCA domain (consisting of WH2 and CA subdomains) at the C-terminus, responsible for binding to G-actin (WH2 subdomain) and the actin-associated ARP2/3 complex (CA subdomain). WASPs contain a WH1 (WASP homology 1) domain at the N-terminus, responsible for binding to WIPs (WASP-interacting proteins). A RHO GTPase binding domain (GBD) is located in the N-terminal half of WASPs and C-terminally located in WAVEs. RHO GTPases activate WASPs by disrupting the autoinhibitory interaction between the GBD and VCA domains, which allows WASPs to bind actin and the ARP2/3 complex and act as nucleation promoting factors in actin polymerization. WAVEs have the WAVE/SCAR homology domain (WHD/SHD) at the N-terminus, which binds ABI, NCKAP1, CYFIP2 and BRK1 to form the WAVE regulatory complex (WRC). Binding of the RAC1:GTP to the GBD of WAVEs most likely induces a conformational change in the WRC that allows activating phosphorylation of WAVEs by ABL1, thus enabling them to function as nucleation promoting factors in actin polymerization through binding G-actin and the ARP2/3 complex (Reviewed by Lane et al. 2014).
References, PMID: 24969695